Irr regulon
Mesorhizobium loti MAFF303099, RegPrecise 3

Biological process: Iron homeostasis
Effector: Heme
Regulator family: FUR
Regulator locus tag: mlr5570
Regulog: Irr - Rhizobiales
Regulator type: Transcription factor
Regulation mode: repressor
Size: 20 genes in 8 operons
Method: comparative genomics reconstruction; positions are relative to the first gene's start codon

Regulated operons:
- fssA. Site: TATTTAGAACTATTCCAAACT at -50 (score 6.2). Genes: fssA (mll5315): putative nifU-like iron-sulphur cluster scaffold protein.
- iprA-bfd-bfr. Site: AGTTTAGAATAATTCTAAACT at -244 (score 6.9). Genes: iprA (mlr5523): Iron-regulated protein A precursor; bfd (msr5525): [2Fe-2S]-binding protein, bacterioferritin; bfr (mlr5526): Bacterioferritin.
- mbfA. Site: AGTTTAGAACAATTCTAAACT at -35 (score 6.9). Genes: mbfA (mlr4601): membrane-bound ferritin.
- katG. Site: AGTCTGGAATCGTTCCAGATT at -22 (score 5.1). Genes: katG (mlr6940): Catalase (EC 1.11.1.6) / Peroxidase (EC 1.11.1.7).
- sufS2-sufB-mlr0017-sufC-sufD-sufS1-PF01883-sufA. Site: AGTTTAGAACTATTCAAAACT at -150 (score 6.6). Genes: sufS2 (mlr0015): Cysteine desulfurase (EC 2.8.1.7); sufB (mlr0016): ABC transporter involved in Fe-S cluster assembly, permease protein; mlr0017: unknown protein; sufC (mlr0019): ABC transporter involved in Fe-S cluster assembly, ATP-binding protein; sufD (mlr0020): ABC transporter involved in Fe-S cluster assembly, permease protein; sufS1 (mlr0021): Cysteine desulfurase (EC 2.8.1.7), SufS subfamily; PF01883 (mlr0023): PaaD-like protein (DUF59) involved in Fe-S cluster assembly; sufA (mlr0024): Iron binding protein SufA for iron-sulfur cluster assembly.
- rirA. Site: AGTCTGGAATTGTTCCAAGGT at -139 (score 5.1). Genes: rirA (mlr1147): Iron-responsive transcriptional regulator RirA, Rrf2 family.
- PF00033. Site: AGCTTAGAAATCTTCAAAACT at -32 (score 5.3). Genes: PF00033 (mlr4647): cytochrome b561.
- ccmA-ccmB-ccmD-ccmG. Site: TTTCTGGAATAGTTCTAGACA at -86 (score 5). Genes: ccmA (mll4333): heme ABC transporter, ATPase subunit; ccmB (mll4332): heme ABC transporter, permease subunit; ccmD (msl4331): Cytochrome c-type biogenesis protein, interacts with CcmCE; ccmG (mll4330): Cytochrome c-type biogenesis protein, thiol:disulfide oxidoreductase.
